Hydroxyspirilloxanthin (cpd14610) in ModelSEED biochemistry

formula C41H58O2, charge 0, mass 582.0; SMILES COC(C)(C)C/C=C/C(C)=C/C=C/C(C)=C/C=C/C(C)=C/C=C/C=C(C)/C=C/C=C(C)/C=C/C=C(C)/C=C/CC(C)(C)O; InChIKey SSZVJOJPPUPCBF-JARCNSDHSA-N

Synonyms: Monodemethyl spirilloxanthin; demethylspirilloxanthin; monodemethyl spirilloxanthin

KEGG C15879; MetaCyc CPD-12614

Formed in:
- Rhodovibrin <=> 2 H+ + Hydroxyspirilloxanthin (rxn15685, EC 1.3.99.27)
- Rhodovibrin + Acceptor <=> Hydroxyspirilloxanthin + Donor-H2 (rxn22019)
Consumed in:
- H2 + Hydroxyspirilloxanthin => Rhodovibrin (rxn07354, EC 1.14.99.-)
- S-Adenosyl-L-methionine + Hydroxyspirilloxanthin <=> S-Adenosyl-homocysteine + H+ + Spirilloxanthin (rxn07355, EC 2.1.1.-, 2.1.1.210)